Levonorgestrel
Gallus gallus, Comparative Toxicogenomics Database, MeSH D016912

Interactions in context:
- Levonorgestrel inhibits the reaction [[6-fluorotestosterone co-treated with Norgestrel] binds to and results in increased activity of AR protein] (PMID 33049310)
- Levonorgestrel binds to and results in increased activity of ESR1 protein (PMID 33049310)
